A logical model


Species
- histone_complex_Nucleus: symbol csa1; levels 0-1
- histone_complex_Nucleus: symbol csa2; levels 0-1
- CRB3:PALS1:PATJ complex_complex: symbol csa7; levels 0-1
- ASIC1 trimer:H+:STOML3_complex: symbol csa4; levels 0-1
- ATP1A:ATP1B:FXYDs_complex: symbol csa5; levels 0-1
- E-PALS1_complex: symbol csa3; levels 0-1
- P-TEFb_complex: symbol csa8; levels 0-1
- H3C1: symbol sa1; levels 0-1; fixed
- H4C1: symbol sa2; levels 0-1; fixed
- H3C15: symbol sa3; levels 0-1; fixed
- JQ1: symbol sa4; levels 0-1; fixed
- H4C9: symbol sa5; levels 0-1; fixed
- H2A: symbol sa6; levels 0-1; fixed
- H2BC21: symbol sa7; levels 0-1; fixed
- H4-16: symbol sa8; levels 0-1; fixed
- H4C14: symbol sa9; levels 0-1; fixed
- CDK9: symbol sa10; levels 0-1; fixed
- CCNT1: symbol sa11; levels 0-1; fixed
- E_Nucleus: symbol sa13; levels 0-1; fixed
- BRD4: symbol sa16; levels 0-1
- TBP: symbol sa17; levels 0-1
- E_Nucleus: symbol sa19; levels 0-1; fixed
- BRD2: symbol sa21; levels 0-1
- E_Cytoplasm: symbol sa22; levels 0-1; fixed
- ASIC1 trimer: symbol sa27; levels 0-1; fixed
- PALS1_Cytoplasm: symbol sa30; levels 0-1; fixed
- E_Cytoplasm: symbol sa32; levels 0-1; fixed
- PATJ: symbol sa33; levels 0-1; fixed
- CRB3: symbol sa34; levels 0-1; fixed
- PALS1_Cytoplasm: symbol sa35; levels 0-1
- K+_ion: symbol sa66; levels 0-1
- Na+_ion: symbol sa68; levels 0-1; fixed
- RNA Polymerase II-dependent Transcription _phenotype: symbol sa77; levels 0-1
- Chromatin organization_phenotype: symbol sa78; levels 0-1

Logical rules
- histone_complex_Nucleus (csa1): level 1 if (sa16 = 1 or sa21 = 1) and csa2 = 1; otherwise 0
   inputs: histone_complex_Nucleus (csa2) (activates), BRD4 (activates), BRD2 (activates)
- histone_complex_Nucleus (csa2): level 1 if sa9 = 1 and sa8 = 1 and sa2 = 1 and sa3 = 1 and sa1 = 1 and sa5 = 1 and sa7 = 1 and sa6 = 1; otherwise 0
   inputs: H4C14 (activates), H4-16 (activates), H4C1 (activates), H3C15 (activates), H3C1 (activates), H4C9 (activates), H2BC21 (activates), H2A (activates)
- CRB3:PALS1:PATJ complex_complex: level 1 if sa35 = 1 and sa34 = 1 and sa33 = 1; otherwise 0
   inputs: PALS1_Cytoplasm (sa35) (activates), CRB3 (activates), PATJ (activates)
- ASIC1 trimer:H+:STOML3_complex: level 1 if sa22 = 0 or sa27 = 1; otherwise 0
   inputs: E_Cytoplasm (sa22) (inhibits), ASIC1 trimer (activates)
- ATP1A:ATP1B:FXYDs_complex: level 1 if sa22 = 0; otherwise 0
   inputs: E_Cytoplasm (sa22) (inhibits)
- E-PALS1_complex: level 1 if sa32 = 1 and sa30 = 1; otherwise 0
   inputs: E_Cytoplasm (sa32) (activates), PALS1_Cytoplasm (sa30) (activates)
- P-TEFb_complex: level 1 if sa10 = 1 and sa16 = 1 or sa11 = 1 and sa16 = 1; otherwise 0
   inputs: CDK9 (activates), BRD4 (activates), CCNT1 (activates)
- BRD4: level 1 if sa13 = 0; otherwise 0
   inputs: E_Nucleus (sa13) (inhibits)
- TBP: level 1 if sa21 = 1; otherwise 0
   inputs: BRD2 (activates)
- BRD2: level 1 if sa19 = 0 and sa4 = 0; otherwise 0
   inputs: E_Nucleus (sa19) (inhibits), JQ1 (inhibits)
- PALS1_Cytoplasm (sa35): level 1 if sa30 = 1; otherwise 0
   inputs: PALS1_Cytoplasm (sa30) (activates)
- K+_ion: level 1 if csa5 = 1; otherwise 0
   inputs: ATP1A:ATP1B:FXYDs_complex (activates)
- RNA Polymerase II-dependent Transcription _phenotype: level 1 if csa8 = 1; otherwise 0
   inputs: P-TEFb_complex (activates)
- Chromatin organization_phenotype: level 1 if csa1 = 1; otherwise 0
   inputs: histone_complex_Nucleus (csa1) (activates)

This is E_protein_stable (SBML model, repository COVID-19-Causal-Reasoning/CovidPathways).